Pathway: pyridoxal 5'-phosphate salvage
Organism: Marinobacter nauticus (strain ATCC 700491 / DSM 11845 / VT8) (Marinobacter aquaeolei)

Class: Cofactor metabolism

Sub-pathway: pyridoxal 5'-phosphate from pyridoxamine 5'-phosphate
Step 1 of 1: Pyridoxine/pyridoxamine 5'-phosphate oxidase, gene pdxH (Maqu_0155), UniProt A1TWZ3, EC 1.4.3.5
  pyridoxamine 5'-phosphate + O2 + H2O = pyridoxal 5'-phosphate + H2O2 + NH4(+) [RHEA:15817]
  pyridoxine 5'-phosphate + O2 = pyridoxal 5'-phosphate + H2O2 [RHEA:15149]
  Cofactors: FMN
  Function: Catalyzes the oxidation of either pyridoxine 5'-phosphate (PNP) or pyridoxamine 5'-phosphate (PMP) into pyridoxal 5'-phosphate (PLP).
  Evidence for the pathway: by sequence model

Sub-pathway: pyridoxal 5'-phosphate from pyridoxine 5'-phosphate
Step 1 of 1: Pyridoxine/pyridoxamine 5'-phosphate oxidase, gene pdxH (Maqu_0155), UniProt A1TWZ3, EC 1.4.3.5
  pyridoxamine 5'-phosphate + O2 + H2O = pyridoxal 5'-phosphate + H2O2 + NH4(+) [RHEA:15817]
  pyridoxine 5'-phosphate + O2 = pyridoxal 5'-phosphate + H2O2 [RHEA:15149]
  Cofactors: FMN
  Evidence for the pathway: by sequence model
